EC 2.7.8.37: alpha-D-ribose 1-methylphosphonate 5-triphosphate synthase

Reaction catalysed:
- methylphosphonate + ATP = alpha-D-ribose 1-methylphosphonate 5-triphosphate + adenine
Comments:
- Isolated from the bacterium Escherichia coli.
Class: Transferases (EC 2.-.-.-) > Transferring phosphorus-containing groups (EC 2.7.-.-) > Transferases for other substituted phosphate groups (EC 2.7.8.-)
Rhea reactions: methylphosphonate + ATP = alpha-D-ribose 1-methylphosphonate 5-triphosphate + adenine (RHEA:34679)

Swiss-Prot proteins (7 in 2 organisms):
- Escherichia coli (strain K12): phnG (P16685), phnH (P16686), phnI (P16687), phnL (P16679)
- Rhizobium meliloti (strain 1021) (Ensifer meliloti) (Sinorhizobium meliloti): phnG (Q52984), phnH (Q52985), phnI (Q52986)
